Pathway figure: VEGF Action on MVECs of Blood-Neural BarriersThe majority of VEGFR1 and VEGFR2 is found on the apical (luminal) and basal (abluminal) side, respectively, of brain or retinal MVECs
Paper: Differential Apicobasal VEGF Signaling at Vascular Blood-Neural Barriers. Natalie Hudson, et al. Dev Cell. 2014 Sep 8;30(5):541-552. PMC4160345, F7
Text mining of the figure suggests these Homo sapiens genes: FLT1, VEGFA, MAPK11, AKT2, AKT3, AKT1, MAPK13, MAPK14, KDR, MAPK12

Caption: Model of VEGF Action on MVECs of Blood-Neural BarriersThe majority of VEGFR1 and VEGFR2 is found on the apical (luminal) and basal (abluminal) side, respectively, of brain or retinal MVECs. Based on computer simulation (), such a receptor distribution is predicted to result primarily in VEGFR1 and VEGFR2 homodimers at the apical and basal surface, respectively. Residual apical VEGFR2 or basal VEGFR1 would not be found in homodimers but rather in heterodimers with the more abundant receptor. Signaling from VEGFR1, mainly triggered by circulating VEGF, activates a PI3K/Akt pathway, which plays a role in endothelial cytoprotection. Signaling from VEGFR2, triggered by tissue-borne VEGF, activates p38 and mediates paracellular permeability, hallmarked by macromolecular flux, electrical conductance, and a loss of Cldn5.
